PTP1B-mediated regulation of insulin signaling and PI3K-AKT-GLUT4 pathway
Computational identification of a marine derived dual inhibitor for type 2 diabetes mellitus using integrated in silico approaches. Arnob Biswas, et al. Sci Rep. 2026;16(NA). PMC13212700, F10

PTP1B-mediated regulation of insulin signaling and PI3K-AKT-GLUT4 pathway. Schematic showing PTP1B as a negative regulator of receptor-proximal phosphorylation, limiting PI3K activation and AKT signaling, thereby reducing GLUT4-dependent glucose uptake. Inhibition of PTP1B is predicted to enhance phosphorylation-driven signaling through the PI3K-AKT cascade and improve glucose transport. This figure was created using Adobe Illustrator, version CC 2019 (Adobe Inc., https://www.adobe.com/products/illustrator.html)36

Possible Homo sapiens genes, matched automatically to the figure's text: PTEN, IRS1, JAK2, STAT3, POMC
